# NEK3
Organism: Homo sapiens
Identifier: P51956
Protein name: Serine/threonine-protein kinase Nek3

Regulation collected from pathway and interaction resources:
- NEK3 (Serine/threonine-protein kinase Nek3) inhibits NEK3 [PhosphoSite, SIGNOR; PMID 27489110]
- Signalling regulators without a cited paper, each activates NEK3: MAP2K1 [PhosphoNetworks, Wang]; PRL [Wang]
- AR (Androgen receptor) regulates transcription of NEK3 [HTRIdb; PMID 20610535]
- Phosphorylation at Thr165 by NEK3 [PhosphoSite, SIGNOR; PMID 27489110]

Intercellular roles and location: intracellular, receptor
NetPath pathways: Prolactin